(R)-noradrenaline + 3'-phosphoadenylyl sulfate = (R)-noradrenaline 4'-O-sulfate + adenosine 3',5'-bisphosphate + H(+)
Rhea reaction RHEA:83351

Left side:
- (R)-noradrenaline [(R)-noradrenaline(1+)]: CHEBI:72587; formula C8H12NO3, charge 1; SMILES [NH3+]C[C@H](O)c1ccc(O)c(O)c1
- 3'-phosphoadenylyl sulfate [3'-phosphonato-5'-adenylyl sulfate(4−)]: CHEBI:58339; formula C10H11N5O13P2S, charge -4; SMILES Nc1ncnc2c1ncn2[C@@H]1O[C@H](COP(=O)([O-])OS(=O)(=O)[O-])[C@@H](OP(=O)([O-])[O-])[C@H]1O
Right side:
- (R)-noradrenaline 4'-O-sulfate [(R)-noradrenaline 4'-O-sulfate zwitterion]: CHEBI:233044; formula C8H11NO6S, charge 0; SMILES [NH3+]C[C@H](O)c1ccc(OS(=O)(=O)[O-])c(O)c1
- adenosine 3',5'-bisphosphate [adenosine 3',5'-bismonophosphate(4−)]: CHEBI:58343; formula C10H11N5O10P2, charge -4; SMILES Nc1ncnc2c1ncn2[C@@H]1O[C@H](COP(=O)([O-])[O-])[C@@H](OP(=O)([O-])[O-])[C@H]1O
- H(+) [hydron]: CHEBI:15378; formula H, charge 1; SMILES [H+]
Reaction SMILES (left to right): [NH3+]C[C@H](O)C1=CC(O)=C(O)C=C1.NC1=NC=NC2=C1N=CN2[C@@H]1O[C@H](COP(=O)([O-])OS(=O)(=O)[O-])[C@@H](OP(=O)([O-])[O-])[C@H]1O>>[NH3+]C[C@H](O)C1=CC(O)=C(OS(=O)(=O)[O-])C=C1.NC1=NC=NC2=C1N=CN2[C@@H]1O[C@H](COP(=O)([O-])[O-])[C@@H](OP(=O)([O-])[O-])[C@H]1O.[H+]
Status: approved, chemically balanced.
Gene Ontology function: GO:0004062 aryl sulfotransferase activity
Specific form of: a phenol + 3'-phosphoadenylyl sulfate = an aryl sulfate + adenosine 3',5'-bisphosphate + H(+) (RHEA:12164)

Enzymes curated in Swiss-Prot (2 proteins, 1 organisms):
- Homo sapiens (Human): SULT1A3, Sulfotransferase 1A3 (P0DMM9; physiological direction left-to-right; experimental; PMID:29524394); SULT1A4, Sulfotransferase 1A4 (P0DMN0; physiological direction left-to-right; experimental; PMID:29524394)

Literature: PMID:29524394
